hsa-miR-4771
Mus musculus, miRTarBase

Content: experimentally tested microRNA to target interactions; genes are those of the organism named

Weak evidence from HITS-CLIP聽, PMID 24038734 (1):
- Map1b (microtubule-associated protein 1B)
